Candidate Homo sapiens genes, from OCR of the figure and alias matching: EXO1, MLIP, BLM, BRCA1, BRCA2, DNA2, PRKDC, ATM, XRCC2, PALB2, FANCF, SLX4, ENG, FANCI, BRIP1, UBE2T, FANCA, RAD51C, FANCG, ERCC4, FANCB, FANCC, FANCD2, FANCE, XRCC5, FANCL, XRCC6, RAD51, RPA3, FANCM, RPA2, XRCC4, RPA1

Caption: Models depicting the recruitment of BLM, FANCJ and other DNA repair proteins to double-strand breaks. A, Homologous recombination repair. Early recruitment: Early responders including the MRN complex recruit to the DSB and activate ATM during S or G2 phases of the cell cycle. 1) ATM is activated by autophosphorylation which in-turn can amplify MRN-mediated signaling. MRN with its protein partner CTIP begin resection at the DSB, thereby initiating DSB repair by HR. 2) BLM is recruited to the DSB along with BRCA1 and FANCJ. It is unclear whether FANCJ and BRCA1 form a complex in solution before recruitment to the DSB or interact at the DSB. The interaction between FANCJ-BRCA1 and BLM may potentiate DSB repair by the HR pathway. 3) The short DNA overhangs created by the MRE11 nuclease of the MRN complex are stabilized by RPA. Late recruitment: Long 5ʹ strand resection occurs through the BLM-DNA2 or EXO1 pathway. FANCJ may functionally interact with BLM and MRE11 leading to the formation of RPA nucleated stable 3ʹ ssDNA. 1) The long RPA filament is replaced by RAD51 and this replacement is facilitated by BRCA2. Both BLM and FANCJ can negatively regulate HR by inhibiting RAD51 interaction with ssDNA filaments. Further, BLM’s retention at the DNA is aided by ubiquitylation, which is important for interaction of NBS1 with the MRN complex. B, Non-homologous end-joining. Early recruitment: Early responders including ATM and the MRN complex recruit to the DSB and set up a cascade for NHEJ during any phase of the cell cycle. 1) Upon detection of DSBs, ATM becomes phosphorylated and in turn phosphorylates other proteins functioning later in NHEJ. 2) The recruitment of DNA-PKcs followed by KU 70/80 complex at DSBs displaces MRN complex and initiates NHEJ. 3) BLM and potentially FANCJ may be recruited at this stage. Late recruitment: Whether BLM and FANCJ interact to modulate NHEJ is an important area of investigation. 1) BLM regulates the recruitment of the repair protein XRCC4 which enhances the joining activity of LIG4.
Paper: BLM’s balancing act and the involvement of FANCJ in DNA repair. Srijita Dhar, et al. Cell Cycle. 2018;17(18):2207-2220. PMC6226233, Figure 1
Pathway figure: Models depicting the recruitment of BLM, FANCJ and other DNA repair proteins to double-strand breaks
